Signaling by Pro-neuregulin
Organism: Homo sapiens
Source: CellPhoneDB v5

Ligand -> receptor pairs (+ joins subunits):
1. NPY -> NPY1R (ligand-receptor)
2. NPY -> NPY2R (ligand-receptor)
3. NPY -> PRLHR (ligand-receptor)
4. NPY -> NPY4R (ligand-receptor)
5. NPY -> NPY5R (ligand-receptor)

Ligand-side genes: NPY (Pro-neuropeptide Y)
Receptor genes: NPY1R (Neuropeptide Y receptor type 1); NPY2R (Neuropeptide Y receptor type 2); NPY4R (Neuropeptide Y receptor type 4); NPY5R (Neuropeptide Y receptor type 5); PRLHR (Prolactin-releasing peptide receptor)